Type: protein
Organism: Homo sapiens

Targets:
[this protein] down-regulates the activity of KRAS by ubiquitination at Lys170. PMID 30442762
[this protein] down-regulates the quantity of KRAS by ubiquitination. PMID 31337872

Regulator: LZTR1
Identifier: Q8N653
Protein name: Leucine-zipper-like transcriptional regulator 1